N-Acetyl-D-mannosamine (cpd00492) in ModelSEED biochemistry

formula C8H15NO6, charge 0, mass 221.0; SMILES CC(=O)N[C@@H]1C(O)O[C@H](CO)[C@@H](O)[C@@H]1O; InChIKey OVRNDRQMDRJTHS-ZTVVOAFPSA-N

Synonyms: 2-Acetamido-2-deoxy-D-mannose; ManNAc

KEGG C00645; MetaCyc N-acetyl-D-mannosamine; BiGG acmana

Formed in:
- H2O + UDP-N-acetylglucosamine => UDP + H+ + N-Acetyl-D-mannosamine (rxn00292, EC 3.2.1.183, 5.1.3.14)
- N-Acetyl-D-glucosamine <=> N-Acetyl-D-mannosamine (rxn00897, EC 2.7.1.59, 5.1.3.8)
- Neu5Ac <=> Pyruvate + N-Acetyl-D-mannosamine (rxn01322, EC 2.7.1.59, 4.1.3.3)
- H2O + N-Acetylmannosamine 6-phosphate => Phosphate + N-Acetyl-D-mannosamine (rxn01952, EC 3.1.3.-)
- H2O + UDP-N-acetyl-D-mannosamine => UDP + H+ + N-Acetyl-D-mannosamine (rxn01953, EC 3.2.1.-, 5.1.3.14)
- H+ [outside] + N-Acetyl-D-mannosamine [outside] <=> H+ [inside] + N-Acetyl-D-mannosamine [inside] (rxn05486)
- N-Acetyl-D-mannosamine [inside] <=> N-Acetyl-D-mannosamine [outside] (rxn08047)
- N-Acetyl-beta-D-glucosamine <=> N-Acetyl-D-mannosamine (rxn15161, EC 5.1.3.8)
- N-Acetyl-alpha-neuraminate <=> Pyruvate + N-Acetyl-D-mannosamine (rxn15266, EC 4.1.3.3)
- N-Acetyl-beta-neuraminate <=> Pyruvate + N-Acetyl-D-mannosamine (rxn15267, EC 4.1.3.3)
- aceneuramate <=> Pyruvate + N-Acetyl-D-mannosamine (rxn60077)
Consumed in:
- H2O + Phosphoenolpyruvate + N-Acetyl-D-mannosamine => Phosphate + Neu5Ac (rxn01316, EC 2.5.1.56, 4.1.3.19)
- ATP + N-Acetyl-D-mannosamine <=> ADP + H+ + N-Acetylmannosamine 6-phosphate (rxn01951, EC 2.7.1.60)
- Phosphoenolpyruvate [inside] + N-Acetyl-D-mannosamine [outside] <=> Pyruvate [inside] + N-Acetylmannosamine 6-phosphate [inside] (rxn08046)
- H2O + Phosphoenolpyruvate + N-Acetyl-D-mannosamine => Phosphate + N-Acetyl-alpha-neuraminate (rxn15254, EC 2.5.1.56)
- H2O + Phosphoenolpyruvate + N-Acetyl-D-mannosamine => Phosphate + N-Acetyl-beta-neuraminate (rxn15255, EC 2.5.1.56)